Organism: Penicillium citrinum ATCC 9849
Core enzymes: NRPS, NRPS, PT (DMATS), PT (DMATS)

Genes, in cluster order
- ctdC (Pencit__000074; Pencit_:cds.g74.t1; 288 aa, -): methyltransferase CtdC
- ctdD (Pencit__000075; Pencit_:cds.g75.t1; 1318 aa, +): nonribosomal peptide synthetase CtdD
- ctdE (Pencit__000076; Pencit_:cds.g76.t1; 437 aa, +): FAD-dependent monooxygenase CtdE
- ctdY (Pencit__000076; Pencit_:cds.g76.t1; 510 aa, +): cytochrome P450 monooxygenase CtdY
- ctdG (Pencit__000078; Pencit_:cds.g78.t1; 499 aa, +): cytochrome P450 monooxygenase CtdG
- ctdH (Pencit__000079; Pencit_:cds.g79.t1; 437 aa, -): DMATS-type prenyltransferase CtdH
- ctdI (Pencit__000080; Pencit_:cds.g80.t1; 429 aa, -): major facilitator superfamily transporter CtdI
- ctdJ (Pencit__000081; Pencit_:cds.g81.t1; 318 aa, +): 2OG-Fe(II)-dependent dioxygenase CtdJ
- ctdK (Pencit__000082; Pencit_:cds.g82.t1; 297 aa, -): HMG-CoA lyase CtdK
- ctdL (Pencit__000083; Pencit_:cds.g83.t1; 566 aa, -): PLP-containing enzyme CtdL
- ctdM (Pencit__000084; Pencit_:cds.g84.t1; 307 aa, +): short-chain dehydrogenase/reductase CtdM
- ctdN (Pencit__000085; Pencit_:cds.g85.t1; 266 aa, +): short-chain dehydrogenase/reductase CtdN
- ctdO (Pencit__000086; Pencit_:cds.g86.t1; 338 aa, -): short-chain dehydrogenase/reductase CtdO
- ctdP (Pencit__000087; Pencit_:cds.g87.t1; 350 aa, +): short-chain dehydrogenase/reductase/Diels-Alderase CtdP
- ctdQ (Pencit__000088; Pencit_:cds.g88.t1; 2404 aa, +): nonribosomal peptide synthetase CtdQ
- ctdR (Pencit__000089; Pencit_:cds.g89.t1; 324 aa, +): short-chain dehydrogenase/reductase CtdR
- ctdS (Pencit__000090; Pencit_:cds.g90.t1; 294 aa, -): methyltransferase CtdS
- ctdT (Pencit__000091; Pencit_:cds.g91.t1; 614 aa, +): FAD-linked oxidoreductase CtdT
- ctdU (Pencit__000091; Pencit_:cds.g91.t1; 411 aa, +): DMATS-type prenyltransferase CtdU
- ctdV (Pencit__000092; Pencit_:cds.g92.t1; 311 aa, +): 2OG-Fe(II)-dependent dioxygenase CtdV

References: PMID 34230497, doi:10.1038/s41467-021-24421-0

The cluster makes 21R-citrinadin A (FunBGCs FBGC00535).